MNXR203919: reaction in the MetaNetX namespace

Reaction: 31-DMT or M-II, 31-O-desmethyl tacrolimus [side 1] + H(+) [side 2] + ADP [side 2] + phosphate [side 2] = 31-DMT or M-II, 31-O-desmethyl tacrolimus [side 2] + ATP [side 2] + H2O [side 2]
Mass and charge balanced. Transport between compartments.
Compounds:
- 31-DMT or M-II, 31-O-desmethyl tacrolimus (MNXM1560264; vmhM:31dmt), C43H67NO12, charge 0, SMILES C=CCC1/C=C(/C)CC(C)CC(OC)C2OC(O)(C(=O)C(=O)N3CCCCC3C(=O)OC(/C(C)=C/C3CCC(O)C(O)C3)C(C)C(O)CC1=O)C(C)CC2OC
- H(+) (MNXM1; mnx:PROTON), H, charge 1, SMILES [H+]
- ADP (MNXM40333; chebi:456216), C10H12N5O10P2, charge -3, SMILES NC1=NC=NC2=C1N=CN2[C@@H]1O[C@H](COP(=O)([O-])OP(=O)([O-])[O-])[C@@H](O)[C@H]1O
- phosphate (MNXM9; chebi:43474), HO4P, charge -2, SMILES [H]OP(=O)([O-])[O-]
- ATP (MNXM3; chebi:30616), C10H12N5O13P3, charge -4, SMILES NC1=NC=NC2=C1N=CN2[C@@H]1O[C@H](COP(=O)([O-])OP(=O)([O-])OP(=O)([O-])[O-])[C@@H](O)[C@H]1O
- H2O (WATER; mnx:WATER), H2O, charge 0, SMILES [H]O[H]

The same reaction in each source database:
- VMH 31DMTtu: Water [cytosol] + ATP [cytosol] + 31-DMT or M-II, 31-O-desmethyl tacrolimus [cytosol] => h [cytosol] + ADP [cytosol] + hydrogenphosphate [cytosol] + 31-DMT or M-II, 31-O-desmethyl tacrolimus [extracellular]
